Putrescine
Sus scrofa, Comparative Toxicogenomics Database, MeSH D011700

Interactions in context:
- AOC1 protein results in increased degradation of Putrescine (PMID 8144586)
